Organism: Aspergillus terreus

Member: Dihydromonacolin L monooxygenase LovA, gene lovA, UniProt Q9Y7C8, EC 1.14.14.124, 1.14.14.125
  dihydromonacolin L carboxylate + reduced [NADPH--hemoprotein reductase] + O2 => monacolin L carboxylate + oxidized [NADPH--hemoprotein reductase] + 2 H2O + H(+) [RHEA:42368] PMID:21495633
  monacolin L carboxylate + reduced [NADPH--hemoprotein reductase] + O2 => monacolin J carboxylate + oxidized [NADPH--hemoprotein reductase] + H2O + H(+) [RHEA:29599] PMID:21495633
  Cofactors: heme
  Location: Membrane; Single-pass membrane protein. Endoplasmic reticulum membrane; Single-pass type II membrane protein
  Function: Dihydromonacolin L monooxygenase; part of the gene cluster that mediates the biosynthesis of lovastatin (also known as mevinolin, mevacor or monacolin K), a hypolipidemic inhibitor of (3S)-hydroxymethylglutaryl-coenzyme A (HMG-CoA) reductase (HMGR) (PubMed:10334994, PubMed:12929390, PubMed:21495633, PubMed:39515266). Within the pathway, lovA converts dihydromonacolin L into monacolin J via monacolin L in a two step reaction (PubMed:12929390, PubMed:21495633). The first step in the biosynthesis of lovastatin is the production of dihydromonacolin L acid by the lovastatin nonaketide synthase lovB and the trans-acting enoyl reductase lovC via condensation of one acetyl-CoA unit and 8 malonyl-CoA units. Dihydromonacolin L acid is released from lovB by the thioesterase lovG. Next, dihydromonacolin L acid is oxidized by the dihydromonacolin L monooxygenase lovA twice to form monacolin J acid. The 2-methylbutyrate moiety of lovastatin is synthesized by the lovastatin diketide synthase lovF via condensation of one acetyl-CoA unit and one malonyl-CoA unit. Finally, the covalent attachment of this moiety to monacolin J acid is catalyzed by the transesterase lovD to yield lovastatin (Probable).
  Evidence for the pathway: experimental (PMID:10334994, PMID:12929390, PMID:39515266)
Member: Lovastatin nonaketide synthase, polyketide synthase component, gene lovB, UniProt Q9Y8A5, EC 2.3.1.161
  holo-[lovastatin nonaketide synthase] + 9 malonyl-CoA + S-adenosyl-L-methionine + 11 NADPH + 19 H(+) => dihydromonacolin L-[lovastatin nonaketide synthase] + S-adenosyl-L-homocysteine + 9 CO2 + 11 NADP(+) + 9 CoA + 6 H2O [RHEA:18565] PMID:10334994, PMID:10381407, PMID:23023987, PMID:33558520
  Cofactors: pantetheine 4'-phosphate
  Evidence for the pathway: experimental (PMID:10334994, PMID:10381407, PMID:19900898, PMID:39515266)
Member: Lovastatin nonaketide synthase, enoyl reductase component lovC, gene lovC, UniProt Q9Y7D0, EC 2.3.1.161
  holo-[lovastatin nonaketide synthase] + 9 malonyl-CoA + S-adenosyl-L-methionine + 11 NADPH + 19 H(+) => dihydromonacolin L-[lovastatin nonaketide synthase] + S-adenosyl-L-homocysteine + 9 CO2 + 11 NADP(+) + 9 CoA + 6 H2O [RHEA:18565] PMID:10334994, PMID:33558520
  Function: Trans-enoyl reductase; part of the gene cluster that mediates the biosynthesis of lovastatin (also known as mevinolin, mevacor or monacolin K), a hypolipidemic inhibitor of (3S)-hydroxymethylglutaryl-coenzyme A (HMG-CoA) reductase (HMGR) (PubMed:10334994, PubMed:12929390, PubMed:21495633, PubMed:33558520, PubMed:39515266). Within the pathway, lovB and lovC (called the lovB-lovC megasynthase complex) produce dihydromonacolin L acid via condensation of one acetyl-CoA unit and 8 malonyl-CoA units (PubMed:10334994, PubMed:19900898, PubMed:22733743, PubMed:33558520). The first step in the biosynthesis of lovastatin is the production of dihydromonacolin L acid by the lovastatin nonaketide synthase lovB and the trans-acting enoyl reductase lovC. Dihydromonacolin L acid is released from lovB by the thioesterase lovG. Next, dihydromonacolin L acid is oxidized by the dihydromonacolin L monooxygenase lovA twice to form monacolin J acid. The 2-methylbutyrate moiety of lovastatin is synthesized by the lovastatin diketide synthase lovF via condensation of one acetyl-CoA unit and one malonyl-CoA unit. Finally, the covalent attachment of this moiety to monacolin J acid is catalyzed by the transesterase lovD to yield lovastatin (Probable).
  Evidence for the pathway: experimental (PMID:10334994, PMID:19900898, PMID:39515266)
Member: Monacolin J acid methylbutanoyltransferase, gene lovD, UniProt Q9Y7D1, EC 2.3.1.238
  monacolin J carboxylate + (S)-2-methylbutanoyl-[2-methylbutanoate polyketide synthase] = lovastatin carboxylate + holo-[2-methylbutanoate polyketide synthase] [RHEA:43064] PMID:18988191, PMID:19530726, PMID:19875080
  Evidence for the pathway: experimental (PMID:10334994, PMID:24727900)
Member: Lovastatin diketide synthase lovF, gene lovF, UniProt Q9Y7D5, EC 2.3.1.244
  holo-[2-methylbutanoate polyketide synthase] + 2 malonyl-CoA + S-adenosyl-L-methionine + 2 NADPH + 3 H(+) = (S)-2-methylbutanoyl-[2-methylbutanoate polyketide synthase] + S-adenosyl-L-homocysteine + 2 CO2 + 2 NADP(+) + 2 CoA + H2O [RHEA:42852] PMID:19530726, PMID:21069965
  Cofactors: pantetheine 4'-phosphate
  Evidence for the pathway: experimental (PMID:10334994, PMID:19530726, PMID:21069965)
Member: Dihydromonacolin L-[lovastatin nonaketide synthase] thioesterase, gene lovG, UniProt Q9Y7C9, EC 3.1.2.31
  dihydromonacolin L-[lovastatin nonaketide synthase] + H2O => holo-[lovastatin nonaketide synthase] + dihydromonacolin L carboxylate + H(+) [RHEA:11592] PMID:23653178, PMID:33558520
  Function: Esterase; part of the gene cluster that mediates the biosynthesis of lovastatin (also known as mevinolin, mevacor or monacolin K), a hypolipidemic inhibitor of (3S)-hydroxymethylglutaryl-coenzyme A (HMG-CoA) reductase (HMGR) (PubMed:10334994, PubMed:12929390, PubMed:21495633, PubMed:33558520, PubMed:39515266). Within the pathway, lovG catalyzes the release of dihydromonacolin L acid from the nonaketide synthase lovB (PubMed:23653178, PubMed:33558520). The first step in the biosynthesis of lovastatin is the production of dihydromonacolin L acid by the lovastatin nonaketide synthase lovB and the trans-acting enoyl reductase lovC. Dihydromonacolin L acid is released from lovB by the thioesterase lovG. Next, dihydromonacolin L acid is oxidized by the dihydromonacolin L monooxygenase lovA twice to form monacolin J acid. The 2-methylbutyrate moiety of lovastatin is synthesized by the lovastatin diketide synthase lovF via condensation of one acetyl-CoA unit and one malonyl-CoA unit. Finally, the covalent attachment of this moiety to monacolin J acid is catalyzed by the transesterase lovD to yield lovastatin (Probable).
  Evidence for the pathway: experimental (PMID:23653178, PMID:39515266)

Pathway: lovastatin biosynthesis (polyketide biosynthesis) in Aspergillus terreus.
